Automatic matches of the figure's words to Homo sapiens gene names (unchecked): JAG1, CSF1R, CSF1

Caption: Proposed model: a CSF-1R/JAG1 signaling pathway to regulate osteosarcoma cells metastasis.
Paper: Osteosarcoma cell-intrinsic colony stimulating factor-1 receptor functions to promote tumor cell metastasis through JAG1 signaling. Zhi-Qiang Wen, et al. Am J Cancer Res. 2017;7(4):801-815. PMC5411789, Figure 7
Pathway figure: Proposed model: a CSF-1R/JAG1 signaling pathway to regulate osteosarcoma cells metastasis
